Caption: Curcumin biosynthetic pathway in E. coli using ferulic acid as substrate. 4CL, 4-coumarate-CoA ligase; DCS, diketide-CoA synthase; CURS, curcumin synthase.
Paper: Optimization of fermentation conditions for the production of curcumin by engineered Escherichia coli. Márcia R. Couto, et al. J R Soc Interface. 2017 Aug;14(133):20170470. PMC5582133, F1
Pathway figure: Curcumin biosynthetic pathway in E
